# purine ribonucleosides degradation (PW002076)

Organism: Escherichia coli K-12 MG1655
Source: ECMDB

## Proteins
Adenosine deaminase (add, b1623, P22333); Nucleoside permease nupG (nupG, b2964, P0AFF4); Phosphopentomutase (deoB, b4383, P0A6K6); Purine nucleoside phosphorylase deoD-type (deoD, b4384, P0ABP8); Xanthine phosphoribosyltransferase (gpt, b0238, P0A9M5); Xanthosine permease (xapB, b2406, P45562); Xanthosine phosphorylase (xapA, b2407, P45563)

## Metabolites
Adenine; Adenosine; Ammonium; D-Ribose-5-phosphate; Guanine; Guanosine; Hydrogen ion; Hypoxanthine; Inosine; Magnesium; Phosphate; Phosphoribosyl pyrophosphate; Pyrophosphate; Ribose-1-phosphate; Water; Xanthine; Xanthosine; Xanthylic acid

## Reactions of these enzymes among the pathway's metabolites
1. Adenosine + Water + Hydrogen Ion => Ammonium + Inosine; enzyme: Adenosine deaminase (add)
2. Ribose-1-phosphate => D-Ribose-5-phosphate (PMID 22102590); enzyme: Phosphopentomutase (deoB)